TPH1: innate immunity interactions
Curated in InnateDB. Organism: Homo sapiens.

APP physically associates with TPH1 (physical association). protein array, PMID 21832049